GSR (Homo sapiens): relations recorded in KEGG
The pairs below are inferred automatically from reactions and complexes. Any citations are for those, not for the pair itself.

GSR catalyses a step that precedes the step catalysed by GLO1 [PMID 923580, 947404, 1569062, 4448168, 7684374, 8449929 and 3 more].